Pathway figure: Schematic illustration showing synergistic calcium supplementation and SIM delivery strategy for osteoporosis
Paper: Unlocking the potential of amorphous calcium carbonate: A star ascending in the realm of biomedical application. Han Liu, et al. Acta Pharm Sin B. 2023 Sep 01;14(2):NA. PMC10840486, F9
Automatic matches of the figure's words to Homo sapiens gene names (unchecked): BMP2, RUNX2, F3

Caption: (A) Schematic illustration showing synergistic calcium supplementation and SIM delivery strategy for osteoporosis. SA: stearic acid, BMPs: bone morphogenetic proteins, BMPs-Smad: an important regulatory signaling pathway responsible for the formation of bone. Reprinted with the permission from Ref. 195. Copyright © The authors. (B) (a) Schematic illustration of the construction of TMA/Sim. (b) Schematic illustration of the mechanisms responsible for the targeting and delivery of TMA to target cells in bone. (c) Schematic illustration of the effective osteoporosis reversion effect of the therapeutic regimen using TMA/Sim. Tc-OA: tetracycline-octadecanoic acid conjugate. PL: phospholipid. Reprinted with the permission from Ref. 109. Copyright © 2020 Elsevier B.V.
